Regulon: Rv2506 regulon
Species: Mycobacterium tuberculosis H37Rv
Database: CoryneRegNet 7
Regulator gene: TetR family transcriptional regulator

Activated targets (1):
- Rv2506, TetR family transcriptional regulator: site GTTAACGCGAGTCAG, experimental (Minch et al. 2015), PMID 25581030

Repressed targets (2):
Operon starting at Rv2498c
  - scoA (Rv2504c), succinyl-CoA:3-ketoacid-CoA transferase subunit A: experimental (Minch et al. 2015), PMID 25581030
  - fadD35 (Rv2505c), fatty-acid--CoA ligase FadD35: experimental (Minch et al. 2015), PMID 25581030
